hydrogencarbonate(in) + Na(+)(in) = hydrogencarbonate(out) + Na(+)(out)
Rhea reaction RHEA:70267

Left side:
- hydrogencarbonate (inside): CHEBI:17544; formula CHO3, charge -1; SMILES O=C([O-])O
- Na(+) [sodium(1+)] (inside): CHEBI:29101; formula Na, charge 1; SMILES [Na+]
Right side:
- hydrogencarbonate (outside): CHEBI:17544; formula CHO3, charge -1; SMILES O=C([O-])O
- Na(+) [sodium(1+)] (outside): CHEBI:29101; formula Na, charge 1; SMILES [Na+]
Reaction SMILES (left to right): O=C([O-])O.[Na+]>>O=C([O-])O.[Na+]
Status: approved, transport across a membrane, chemically balanced.
Gene Ontology function: GO:0008510 sodium:bicarbonate symporter activity

Enzymes curated in Swiss-Prot (3 proteins, 3 organisms):
- Homo sapiens (Human): SLC4A7, Sodium bicarbonate cotransporter 3 (Q9Y6M7; experimental; PMID:10347222, PMID:12403779, PMID:14578046, PMID:14736710, PMID:29779931, PMID:35772404)
- Mus musculus (Mouse): Slc4a7, Sodium bicarbonate cotransporter 3 (Q8BTY2; experimental; PMID:16439691, PMID:22586225, PMID:23401617)
- Rattus norvegicus (Rat): Slc4a7, Sodium bicarbonate cotransporter 3 (Q9R1N3; experimental; PMID:10850716, PMID:14673192, PMID:15075186)

Literature: PMID:20566632, PMID:10850716
